mmu-miR-18a-5p
Mus musculus, miRTarBase

Content: experimentally tested microRNA to target interactions; genes are those of the organism named

Repressed targets with strong evidence (7):
- Hif1a (hypoxia inducible factor 1, alpha subunit): Luciferase reporter assay; PMID 27080303
- Hsf2 (heat shock factor 2): Immunofluorescence, In situ hybridization, Luciferase reporter assay, qRT-PCR, Western blot (site ACTGTGGAATAAAAGCACCTT, ACTGTGGAATAAAAGCAGGGG); PMID 20724452
- Igf1 (insulin-like growth factor 1): ELISA, Immunohistochemistry, LacZ reporter assay, Microarray, qRT-PCR; PMID 27681254
- Irf2 (interferon regulatory factor 2): Luciferase reporter assay; PMID 27028860
- Pten (phosphatase and tensin homolog): Western blot;qRT-PCR; PMID 20008935
- Runx1 (runt related transcription factor 1): Luciferase reporter assay, Western blot; PMID 19114653
- Smad2 (SMAD family member 2): Luciferase reporter assay, qRT-PCR, Western blot; PMID 23152446

Weak evidence from HITS-CLIP, PMID 23142080 (3):
- Abce1 (ATP-binding cassette, sub-family E member 1)
- Lrrc58 (leucine rich repeat containing 58)
- Map3k1 (mitogen-activated protein kinase kinase kinase 1)

Weak evidence from HITS-CLIP, PMID 23597149 (2):
Kif1a Rab11fip1
